# Molybdenum Cofactor Deficiency (SMP0000203, PW000079)

Organism: Homo sapiens
Category: Metabolite Pathway / Disease

## Summary
Molybdenium cofactor deficiency (Sulfite oxidase deficiency) is caused by mutations in the genes MOCS1 and MOCS2 in the formation of molybdenum cofactor. A molybdenum-containing cofactor is essential to the function of 3 enzymes: sulfite oxidase, xanthine dehydrogenase, and aldehyde oxidase. Xanthine dehydrogenase is a molybdenum-containing hydroxylase involved in the oxidative metabolism of purines. Defects in this enzyme cause accumulation of hypoxanthine,, s-s-sulfocysteine, taurine, and xanthine in the urine. Symptoms include hemorrhage, cerebral atrophy, encephalopathy, lactic acidosis, nystagmus, spastic diplegia/quadriplegia, and vomiting.

## Reactions
1. Adenosine monophosphate + Adenosine triphosphate => 2 Adenosine diphosphate; catalysed by Adenylate kinase isoenzyme 1 (AK1); in Cytoplasm
2. Adenosine triphosphate + Guanosine diphosphate <=> Adenosine diphosphate + Guanosine triphosphate; catalysed by Nucleoside diphosphate kinase 6 (NME6); EC 2.7.4.6; in Cytoplasm
3. Guanosine triphosphate + Water => Guanosine diphosphate + Phosphate; catalysed by Ectonucleoside triphosphate diphosphohydrolase 8 (ENTPD8); EC 3.6.1.5; in Cell Membrane
4. Water + Diguanosine tetraphosphate => Guanosine monophosphate + Guanosine triphosphate; catalysed by Bis(5'-nucleosyl)-tetraphosphatase [asymmetrical] (NUDT2); EC 3.6.1.17; in Cytoplasm
5. Guanosine monophosphate + Adenosine triphosphate <=> Adenosine diphosphate + Guanosine diphosphate; catalysed by Guanylate kinase (GUK1); EC 2.7.4.8; in Cytoplasm
6. Guanosine monophosphate + Pyrophosphate <=> Phosphoribosyl pyrophosphate + Guanine; catalysed by Hypoxanthine-guanine phosphoribosyltransferase (HPRT1), Adenine phosphoribosyltransferase (APRT); EC 2.4.2.7; in Cytoplasm
7. Water + Guanine => Ammonia + Xanthine; catalysed by Guanine deaminase (GDA); EC 3.5.4.3; in Cytoplasm
8. Xanthine + Water + NAD => NADH + Uric acid; catalysed by Xanthine dehydrogenase/oxidase (XDH); in Peroxisome
9. Guanosine monophosphate + Water => Guanosine + Phosphoric acid; catalysed by Cytosolic purine 5'-nucleotidase (NT5C2); EC 3.1.3.5; in Cytoplasm
10. Guanosine + Phosphate <=> Ribose 1-phosphate + Guanine; catalysed by Purine nucleoside phosphorylase (PNP); EC 2.4.2.1; in Cytoplasm
11. Adenosine triphosphate + Water => Adenosine diphosphate + Phosphoric acid; catalysed by ATPase family AAA domain-containing protein 1 (ATAD1); EC 3.6.1.3; in Peroxisome
12. Water + Guanosine diphosphate => Phosphate + Guanosine monophosphate; catalysed by Ectonucleoside triphosphate diphosphohydrolase 5 (ENTPD5); in Endoplasmic Reticulum Membrane
13. Adenosine triphosphate => cAMP + Pyrophosphate; catalysed by Adenylate cyclase type 2 (ADCY2); EC 4.6.1.1; in Cytoplasm
14. Water + cAMP => Adenosine monophosphate; catalysed by cAMP-specific 3',5'-cyclic phosphodiesterase 4D (PDE4D); EC 3.1.4.53; in Cytoplasm
15. Adenosine monophosphate + Water <=> Inosinic acid + Ammonia; catalysed by AMP deaminase 1 (AMPD1); EC 3.5.4.6; in Cytoplasm
16. L-Aspartic acid + Inosinic acid + Guanosine triphosphate <=> Adenylsuccinic acid + Phosphate + Guanosine diphosphate; catalysed by Adenylosuccinate synthetase isozyme 2 (ADSS2); EC 6.3.4.4; in Cytoplasm
17. Adenylsuccinic acid <=> Fumaric acid + Adenosine monophosphate; catalysed by Adenylosuccinate lyase (ADSL); EC 4.3.2.2; in Cytoplasm
18. Inosinic acid + Water + NAD => NADH + Xanthylic acid; catalysed by Inosine-5'-monophosphate dehydrogenase 1 (IMPDH1); EC 1.1.1.205; in Cytoplasm
19. Xanthylic acid + Pyrophosphate <=> Phosphoribosyl pyrophosphate + Xanthine; catalysed by Hypoxanthine-guanine phosphoribosyltransferase (HPRT1); EC 2.4.2.8; in Cytoplasm
20. Adenosine triphosphate + Ammonia + Xanthylic acid => Adenosine monophosphate + Guanosine monophosphate + Pyrophosphate; catalysed by GMP synthase [glutamine-hydrolyzing] (GMPS); EC 6.3.5.2; in Cytoplasm
21. Water + Xanthylic acid => Xanthosine + Phosphate; catalysed by Cytosolic purine 5'-nucleotidase (NT5C2); EC 3.1.3.5; in Cytoplasm
22. Xanthosine + Phosphate <=> Ribose 1-phosphate + Xanthine; catalysed by Purine nucleoside phosphorylase (PNP); EC 2.4.2.1; in Cytoplasm
23. Inosinic acid + Pyrophosphate <=> Hypoxanthine + Phosphoribosyl pyrophosphate; catalysed by Hypoxanthine-guanine phosphoribosyltransferase (HPRT1); EC 2.4.2.8; in Cytoplasm
24. Hypoxanthine + Oxygen + Water => Xanthine + Hydrogen peroxide; catalysed by Xanthine dehydrogenase/oxidase (XDH); in Peroxisome
25. Inosinic acid + Ammonia + NADP <=> Guanosine monophosphate + NADPH; catalysed by GMP reductase 1 (GMPR); EC 1.7.1.7; in Cytoplasm
26. Inosinic acid + Water => Inosine + Phosphate; catalysed by Cytosolic purine 5'-nucleotidase (NT5C2); EC 3.1.3.5; in Cytoplasm
27. Inosine + Phosphate <=> Ribose 1-phosphate + Hypoxanthine; catalysed by Purine nucleoside phosphorylase (PNP); EC 2.4.2.1; in Cytoplasm
28. Inosinic acid + Water <=> Phosphoribosyl formamidocarboxamide; catalysed by Bifunctional purine biosynthesis protein PURH (ATIC); in Cytoplasm
29. Water + Guanosine triphosphate => Guanosine monophosphate + Pyrophosphate; catalysed by Inosine triphosphate pyrophosphatase (ITPA); EC 3.6.1.19; in Cytoplasm
30. Adenosine diphosphate ribose + Water => Adenosine monophosphate + D-Ribose 5-phosphate; catalysed by ADP-sugar pyrophosphatase (NUDT5); in Cytoplasm
31. Adenosine triphosphate + D-Ribose 5-phosphate <=> Adenosine monophosphate + Phosphoribosyl pyrophosphate; catalysed by Ribose-phosphate pyrophosphokinase 3 (PRPS1L1); EC 2.7.6.1; in Cytoplasm
32. Guanosine triphosphate => Guanosine 2',3'-cyclic phosphate + Pyrophosphate; catalysed by Guanylate cyclase (GUCY1B1, GUCY1A2); EC 4.6.1.2; in Cytoplasm
33. Water + Guanosine 2',3'-cyclic phosphate => Guanosine monophosphate; catalysed by cAMP and cAMP-inhibited cGMP 3',5'-cyclic phosphodiesterase 10A (PDE10A); in Cytoplasm
34. Deoxyadenosine monophosphate + Adenosine triphosphate <=> Adenosine diphosphate + dADP; catalysed by Adenylate kinase isoenzyme 1 (AK1); in Cytoplasm
35. dADP + Phosphate => Deoxyadenosine triphosphate + Water; catalysed by Ectonucleoside triphosphate diphosphohydrolase 5 (ENTPD5); in Endoplasmic Reticulum
36. Adenosine triphosphate + dADP <=> Deoxyadenosine triphosphate + Adenosine diphosphate; catalysed by Nucleoside diphosphate kinase 6 (NME6); EC 2.7.4.6; in Cytoplasm
37. dADP + Thioredoxin (TXN) + Water <=> Adenosine diphosphate + Thioredoxin (TXN); catalysed by Ribonucleoside-diphosphate reductase 1 (RRM1, RRM2); EC 1.17.4.1; in Cytosol
38. Adenosine monophosphate + Pyrophosphate <=> Phosphoribosyl pyrophosphate + Adenine; catalysed by Adenine phosphoribosyltransferase (APRT); EC 2.4.2.7; in Cytoplasm
39. Water + Adenosine => Inosine + Ammonia; catalysed by Adenosine deaminase (ADA); EC 3.5.4.4; in Cytoplasm
40. Deoxyadenosine monophosphate + Water <=> Deoxyadenosine + Phosphoric acid; catalysed by Cytosolic purine 5'-nucleotidase (NT5C2); EC 3.1.3.5; in Cytoplasm
41. Deoxyadenosine + Phosphate <=> Deoxyribose 1-phosphate + Adenine; catalysed by Purine nucleoside phosphorylase (PNP); EC 2.4.2.1; in Cytoplasm
42. Deoxyadenosine + Water <=> Deoxyinosine + Ammonia; catalysed by Adenosine deaminase (ADA); EC 3.5.4.4; in Cytoplasm
43. Deoxyinosine + Phosphate <=> Deoxyribose 1-phosphate + Hypoxanthine; catalysed by Purine nucleoside phosphorylase (PNP); EC 2.4.2.1; in Cytoplasm
44. L-Aspartic acid + 5-amino-1-(5-phospho-D-ribosyl)imidazole-4-carboxylate + Adenosine triphosphate <=> SAICAR + Adenosine diphosphate + Phosphoric acid; catalysed by Multifunctional protein ADE2 (PAICS); in Cytoplasm
45. SAICAR <=> Fumaric acid + AICAR; catalysed by Adenylosuccinate lyase (ADSL); EC 4.3.2.2; in Cytoplasm
46. AICAR + 10-Formyltetrahydrofolate <=> Tetrahydrofolic acid + Phosphoribosyl formamidocarboxamide; catalysed by Bifunctional purine biosynthesis protein PURH (ATIC); in Cytoplasm
47. AICAR + Pyrophosphate <=> 5-Aminoimidazole-4-carboxamide + Phosphoribosyl pyrophosphate; catalysed by Adenine phosphoribosyltransferase (APRT); EC 2.4.2.7; in Cytoplasm
48. 5-amino-1-(5-phospho-D-ribosyl)imidazole-4-carboxylate <=> 5-Aminoimidazole ribonucleotide + Carbon dioxide; catalysed by Multifunctional protein ADE2 (PAICS); in Cytoplasm
49. Glycine + 5-Phosphoribosylamine + Adenosine triphosphate => Adenosine diphosphate + Phosphate + Glycineamideribotide; catalysed by Trifunctional purine biosynthetic protein adenosine-3 (GART); in Cytoplasm
50. 10-Formyltetrahydrofolate + Glycineamideribotide => 5'-Phosphoribosyl-N-formylglycinamide + Tetrahydrofolic acid; catalysed by Trifunctional purine biosynthetic protein adenosine-3 (GART); in Cytoplasm
51. Water + Adenosine diphosphate <=> Adenosine monophosphate + Phosphoric acid; catalysed by Ectonucleoside triphosphate diphosphohydrolase 5 (ENTPD5); in Endoplasmic Reticulum Membrane
52. Adenosine + Phosphate <=> Ribose 1-phosphate + Adenine; catalysed by Purine nucleoside phosphorylase (PNP); EC 2.4.2.1; in Cytoplasm
53. Water + Adenosine triphosphate + 5'-Phosphoribosyl-N-formylglycinamide + L-Glutamine => L-Glutamic acid + Adenosine diphosphate + Phosphoric acid + Phosphoribosylformylglycineamidine; catalysed by Phosphoribosylformylglycinamidine synthase (PFAS); EC 6.3.5.3; in Cytoplasm
54. 5-Phosphoribosylamine + L-Glutamic acid + Pyrophosphate <=> Water + Phosphoribosyl pyrophosphate + L-Glutamine; catalysed by Amidophosphoribosyltransferase (PPAT); EC 2.4.2.14; in Cytoplasm
55. Adenosine triphosphate + Phosphoribosylformylglycineamidine => Phosphate + Adenosine diphosphate + 5-Aminoimidazole ribonucleotide; catalysed by Trifunctional purine biosynthetic protein adenosine-3 (GART); in Cytosol
56. dGDP + Thioredoxin (TXN) + Water <=> Guanosine diphosphate + Thioredoxin (TXN); catalysed by Ribonucleoside-diphosphate reductase 1 (RRM1, RRM2); EC 1.17.4.1; in Cytosol
57. 2'-Deoxyguanosine 5'-monophosphate + Adenosine triphosphate <=> Adenosine diphosphate + dGDP; catalysed by Guanylate kinase (GUK1); EC 2.7.4.8; in Cytoplasm
58. Adenosine triphosphate + dGDP => dGTP + Adenosine diphosphate; catalysed by Nucleoside diphosphate kinase 6 (NME6); EC 2.7.4.6; in Cytoplasm
59. Deoxyguanosine + Phosphate <=> Deoxyribose 1-phosphate + Guanine; catalysed by Purine nucleoside phosphorylase (PNP); EC 2.4.2.1; in Cytoplasm
60. Water + Inosine triphosphate => IDP + Phosphate; catalysed by Ectonucleoside triphosphate diphosphohydrolase 8 (ENTPD8); EC 3.6.1.5; in Cytoplasm
61. IDP + Adenosine triphosphate <=> Inosine triphosphate + Adenosine diphosphate; catalysed by Nucleoside diphosphate kinase 6 (NME6); EC 2.7.4.6; in Cytoplasm
62. Water + Inosine triphosphate => Inosinic acid + Pyrophosphate; catalysed by Inosine triphosphate pyrophosphatase (ITPA); EC 3.6.1.19; in Cytoplasm
63. IDP + Water => Inosinic acid + Phosphate; catalysed by Ectonucleoside triphosphate diphosphohydrolase 8 (ENTPD8); EC 3.6.1.5; in Cytoplasm
64. 2'-Deoxyguanosine 5'-monophosphate + Water <=> Deoxyguanosine + Phosphate; catalysed by Cytosolic purine 5'-nucleotidase (NT5C2); EC 3.1.3.5; in Cytoplasm
65. Adenosine triphosphate + Deoxyguanosine <=> Adenosine diphosphate + 2'-Deoxyguanosine 5'-monophosphate; catalysed by Deoxyguanosine kinase (DGUOK); EC 2.7.1.113; in Mitochondrion

## Linked pathways
Pentose Phosphate Pathway (SMP0000031) via Phosphoribosyl pyrophosphate

## Proteins
ATPase family AAA domain-containing protein 1 (ATAD1, Q8NBU5); Xanthine dehydrogenase/oxidase (XDH, P47989); Bis(5'-nucleosyl)-tetraphosphatase [asymmetrical] (NUDT2, P50583); Ribonucleoside-diphosphate reductase large subunit (RRM1, P23921); Ribonucleoside-diphosphate reductase subunit M2 (RRM2, P31350); Nucleoside diphosphate kinase 6 (NME6, O75414); ADP-sugar pyrophosphatase (NUDT5, Q9UKK9); Phosphoribosylformylglycinamidine synthase (PFAS, O15067); Adenylosuccinate lyase (ADSL, P30566); Amidophosphoribosyltransferase (PPAT, Q06203); Trifunctional purine biosynthetic protein adenosine-3 (GART, P22102); GMP synthase [glutamine-hydrolyzing] (GMPS, P49915); cAMP and cAMP-inhibited cGMP 3',5'-cyclic phosphodiesterase 10A (PDE10A, Q9Y233); Ribose-phosphate pyrophosphokinase 3 (PRPS1L1, P21108); Adenylate kinase isoenzyme 1 (AK1, P00568); Adenylosuccinate synthetase isozyme 2 (ADSS2, P30520); Inosine-5'-monophosphate dehydrogenase 1 (IMPDH1, P20839); Bifunctional purine biosynthesis protein PURH (ATIC, P31939); Ectonucleoside triphosphate diphosphohydrolase 5 (ENTPD5, O75356); Thioredoxin (TXN, P10599); Multifunctional protein ADE2 (PAICS, P22234); cAMP-specific 3',5'-cyclic phosphodiesterase 4D (PDE4D, Q08499); Guanylate cyclase soluble subunit alpha-2 (GUCY1A2, P33402); Guanylate cyclase soluble subunit beta-1 (GUCY1B1, Q02153); Purine nucleoside phosphorylase (PNP, P00491); Cytosolic purine 5'-nucleotidase (NT5C2, P49902); Adenine phosphoribosyltransferase (APRT, P07741); Inosine triphosphate pyrophosphatase (ITPA, Q9BY32); Hypoxanthine-guanine phosphoribosyltransferase (HPRT1, P00492); Adenosine deaminase (ADA, P00813); Adenylate cyclase type 2 (ADCY2, Q08462); AMP deaminase 1 (AMPD1, P23109); Guanylate kinase (GUK1, Q16774); GMP reductase 1 (GMPR, P36959); Guanine deaminase (GDA, Q9Y2T3); Deoxyguanosine kinase, mitochondrial (DGUOK, Q16854); Ectonucleoside triphosphate diphosphohydrolase 8 (ENTPD8, Q5MY95)

## Metabolites
10-Formyltetrahydrofolate; 2'-Deoxyguanosine 5'-monophosphate; 5'-Phosphoribosyl-N-formylglycinamide; 5-Aminoimidazole ribonucleotide; 5-Aminoimidazole-4-carboxamide; 5-Phosphoribosylamine; 5-amino-1-(5-phospho-D-ribosyl)imidazole-4-carboxylate; AICAR; Adenine; Adenosine; Adenosine diphosphate; Adenosine diphosphate ribose; Adenosine monophosphate; Adenosine triphosphate; Adenylsuccinic acid; Ammonia; Carbon dioxide; D-Ribose 5-phosphate; Deoxyadenosine; Deoxyadenosine monophosphate; Deoxyadenosine triphosphate; Deoxyguanosine; Deoxyinosine; Deoxyribose 1-phosphate; Diguanosine tetraphosphate; Fumaric acid; Glycine; Glycineamideribotide; Guanine; Guanosine; Guanosine 2',3'-cyclic phosphate; Guanosine diphosphate; Guanosine monophosphate; Guanosine triphosphate; Hydrogen peroxide; Hypoxanthine; IDP; Inosine; Inosine triphosphate; Inosinic acid; L-Aspartic acid; L-Glutamic acid; L-Glutamine; NAD; NADH; NADP; NADPH; Oxygen; Phosphate; Phosphoribosyl formamidocarboxamide; Phosphoribosyl pyrophosphate; Phosphoribosylformylglycineamidine; Phosphoric acid; Pyrophosphate; Ribose 1-phosphate; SAICAR; Tetrahydrofolic acid; Uric acid; Water; Xanthine; Xanthosine; Xanthylic acid; cAMP; dADP; dGDP; dGTP

## References
PMID 3169394, PMID 3215199, PMID 2522104, PMID 10746556, PMID 10327149, PMID 10053004, PMID 26653176, PMID 30441833, PMID 22531138, PMID 7487923, PMID 15164053